transmembrane
Organism: Homo sapiens
Source: OPM, flag

Members (46):
1. ABCB4, ANO10, AQP1, AQP10, AQP2, AQP4, AQP5, AQP7, BEST1, BSCL2, CHRM5, CLDN4, CLDN9, CNRIP1, CTNS, CYBB, DBF4B, DYSF, EBP, FXYD1, GRK1, GSDMD, ITPR3, KCNH5, MAN2B1, MCOLN1, MCOLN3, MMP3, MMP7, NCSTN, NR0B1, PANX1, PLN, PTPRR, SDC2, SLC12A2, SLC12A3, SLC12A7, SLC17A5, SLC28A3, SLC40A1, SLC6A11, SLN, SNN, STS, TMEM67